Caption: Metabolic pathway showing the changes in metabolite abundance (VIP score >1) in wheat grains harvested from plants exposed to perfluorooctanesulfonic acid (PFOS). Metabolites in red or blue font signifies increase or decrease, respectively, in C1T2-PFOS, T1C2-PFOS, and T1T2-PFOS compared to C1C2-PFOS. Analysis was performed using MetaboAnalyst 5.0. Refer to Figure for the explanation of the treatments
Paper: Exposure of Wheat
Plants to Cerium Oxide Nanoparticles
for Two Generations Affects the Third Generation’s Responses
to Perfluorooctanesulfonic Acid. Preston Clubb, et al. ACS Omega. 2025 Oct 01;10(40). PMC12529381, F6
Pathway figure: Metabolic pathway showing the changes in metabolite abundance (VIP score >1) in wheat grains harvested from plants exposed to perfluorooctanesulfonic acid (PFOS)
